# Sialic acid-binding Ig-like lectin 6 (gene SIGLEC6, UniProt O43699, HMDBP14228); also called Siglec-6, CD33 antigen-like 1, CDw327, Obesity-binding protein 1, OB-BP1

Organism: Homo sapiens
Specific function: Putative adhesion molecule that mediates sialic-acid dependent binding to cells. Binds to alpha-2,6-linked sialic acid. The sialic acid recognition site may be masked by cis interactions with sialic acids on the same cell surface.
Domains: I-set (PF07679), ig (PF00047), V-set (PF07686)

## Gene Ontology
Biological process: cell-cell signaling; cell adhesion
Cellular component: cytosol; plasma membrane; membrane; integral to plasma membrane; extracellular region
Molecular function: carbohydrate binding; sialic acid binding

## References
PMID 14702039, PMID 15489334, PMID 15057824, PMID 9465907, PMID 10428856